RHEA:20137: 10-deacetylbaccatin III 10-O-acetyltransferase

Enzyme classification: EC 2.3.1.167, 10-deacetylbaccatin III 10-O-acetyltransferase
Equation: 10-deacetylbaccatin III + acetyl-CoA = baccatin III + CoA
Left side:
- 10-deacetylbaccatin III: CHEBI:18193; formula C29H36O10, charge 0; SMILES CC(=O)O[C@@]12CO[C@@H]1C[C@H](O)[C@@]1(C)C(=O)[C@H](O)C3=C(C)[C@@H](O)C[C@@](O)([C@@H](OC(=O)c4ccccc4)[C@H]21)C3(C)C
- acetyl-CoA [acetyl-CoA(4−)]: CHEBI:57288; formula C23H34N7O17P3S, charge -4; SMILES CC(=O)SCCNC(=O)CCNC(=O)[C@H](O)C(C)(C)COP(=O)([O-])OP(=O)([O-])OC[C@H]1O[C@@H](n2cnc3c(N)ncnc32)[C@H](O)[C@@H]1OP(=O)([O-])[O-]
Right side:
- baccatin III: CHEBI:32898; formula C31H38O11, charge 0; SMILES CC(=O)O[C@H]1C(=O)[C@@]2(C)[C@H]([C@H](OC(=O)c3ccccc3)[C@]3(O)C[C@H](O)C(C)=C1C3(C)C)[C@]1(OC(C)=O)CO[C@@H]1C[C@@H]2O
- CoA [coenzyme A(4−)]: CHEBI:57287; formula C21H32N7O16P3S, charge -4; SMILES CC(C)(COP(=O)([O-])OP(=O)([O-])OC[C@H]1O[C@@H](n2cnc3c(N)ncnc32)[C@H](O)[C@@H]1OP(=O)([O-])[O-])[C@@H](O)C(=O)NCCC(=O)NCCS
Reaction SMILES (left to right): [H][C@]12[C@H](OC(=O)C3=CC=CC=C3)[C@]3(O)C[C@H](O)C(C)=C([C@@H](O)C(=O)[C@]1(C)[C@@H](O)C[C@H]1OC[C@]12OC(C)=O)C3(C)C.CC(=O)SCCNC(=O)CCNC(=O)[C@H](O)C(C)(C)COP(=O)([O-])OP(=O)([O-])OC[C@H]1O[C@@H](N2C=NC3=C2N=CN=C3N)[C@H](O)[C@@H]1OP(=O)([O-])[O-]>>[H][C@]12[C@H](OC(=O)C3=CC=CC=C3)[C@]3(O)C[C@H](O)C(C)=C([C@@H](OC(C)=O)C(=O)[C@]1(C)[C@@H](O)C[C@H]1OC[C@]12OC(C)=O)C3(C)C.CC(C)(COP(=O)([O-])OP(=O)([O-])OC[C@H]1O[C@@H](N2C=NC3=C2N=CN=C3N)[C@H](O)[C@@H]1OP(=O)([O-])[O-])[C@@H](O)C(=O)NCCC(=O)NCCS
Status: approved, chemically balanced.
Gene Ontology function: GO:0050643 10-deacetylbaccatin III 10-O-acetyltransferase activity
Cross-references: MetaCyc 2.3.1.167-RXN; KEGG R06311

Enzymes curated in Swiss-Prot (2 proteins, 2 organisms):
- Taxus chinensis (Chinese yew) (Taxus wallichiana var. chinensis): DBAT, 10-deacetyl baccatin III-10-O-acetyl transferase (B5KRF6; physiological direction left-to-right; experimental; PMID:37897038)
- Taxus cuspidata (Japanese yew): DBAT, 10-deacetylbaccatin III 10-O-acetyltransferase (Q9M6E2; physiological direction left-to-right; experimental; PMID:10639122)

Literature: PMID:17094009, PMID:10639122
